omega-1 laurate (cpd23335) in ModelSEED biochemistry

formula C12H23O3, charge -1, mass 216.0; SMILES CC(O)CCCCCCCCCC(=O)[O-]; InChIKey KQGAHNAFXMVSGY-UHFFFAOYSA-M

Synonyms: 11-OH-C12:0(1-); 11-hydroxydodecanoate; 11-hydroxylaurate; 11-hydroxylauric acid; omega-1 lauric acid

MetaCyc CPD-12299; ChEBI 76628

Formed in:
- NADPH + O2 + H+ + ddca => H2O + NADP + omega-1 laurate (rxn21651, EC 1.14.13.-)
- O2 + ddca + Reduced flavin <=> H2O + H+ + Flavin + omega-1 laurate (rxn46999)
- O2 + ddca + reduced [NADPH--hemoprotein reductase] <=> H2O + H+ + omega-1 laurate + oxidized [NADPH--hemoprotein reductase] (rxn51056)